GTP(4-) (Homo sapiens): relations recorded in Recon X
These relations were computed from reaction records, so a cited paper may support only one of the underlying steps.

GTP(4-) is produced from ATP(4-) [PMID 9099850, 15242782]; GDP(3-) [PMID 9099850, 15242782]; formamidopyrimidine nucleoside triphosphate [PMID 10727395].
GTP(4-) is used to produce 3',5'-cyclic GMP(1-) [PMID 1352257, 7601467, 7761400, 7777544, 7954658, 8838319 and 8 more]; 7,8-dihydroneopterin 3'-triphosphate(4-) [PMID 7663943, 8068008, 10727395]; ATP(4-) [PMID 1851158, 9099850, 9488696, 10799505, 11277919, 12972261 and 3 more]; GDP(3-) [PMID 12234496, 12600208]; formamidopyrimidine nucleoside triphosphate [PMID 10727395]; formate [PMID 7663943, 8068008, 10727395]; guanosine 5'-monophosphate(2-) [PMID 4310599, 11278832]; hydrogenphosphate [PMID 12234496, 12600208]; proton [PMID 12234496, 12600208].
GTP(4-) reacts with ADP [PMID 9099850, 15242782]; proton [PMID 10727395]; water [PMID 4310599, 7663943, 8068008, 10727395, 11278832, 12234496 and 1 more].